Pimeloyl-CoA biosynthesis in Methanobrevibacter ruminantium (strain ATCC 35063 / DSM 1093 / JCM 13430 / OCM 146 / M1) (Methanobacterium ruminantium)

Class: Metabolic intermediate metabolism

Sub-pathway: pimeloyl-CoA from pimelate
Step 1 of 1: 6-carboxyhexanoate--CoA ligase, gene bioW (mru_2041), UniProt D3E0R7, EC 6.2.1.14
  heptanedioate + ATP + CoA = 6-carboxyhexanoyl-CoA + AMP + diphosphate [RHEA:14781]
  Cofactors: Mg(2+)
  Evidence for the pathway: by sequence model
